Pathway figure: Activation of cyclic AMP pathway through various genetic defects in adrenocortical tumors and hyperplasias
Paper: Molecular Genetic and Genomic Alterations in Cushing’s Syndrome and Primary Aldosteronism. Crystal D. C. Kamilaris, et al. Front Endocrinol (Lausanne). 2021;12:632543. PMC7994620, F4
Automatic matches of the figure's words to Homo sapiens gene names (unchecked): PDE8B, PDE11A, GNAS, PRKAR1A, PRKAR1B, PRKACA, PRKACB

Caption: Activation of cyclic AMP pathway through various genetic defects in adrenocortical tumors and hyperplasias. GNAS, gene coding for the stimulatory subunit α of the G-protein (Gsα); PDE8B, phosphodiesterase 8B gene; PDE11A, phosphodiesterase 11A gene; PRKACA, protein kinase, cAMP-dependent, catalytic, alpha; PRKAR1A, protein kinase, cAMP-dependent, regulatory, type I, α gene.
